Cd80: innate immunity interactions
Curated in InnateDB. Organism: Mus musculus.

- Irf4 physically associates with Cd80 promoter (physical association; Cd80 DNA). chromatin immunoprecipitation assay, dendritic cell, bone marrow, PMID 21119111
- Rela physically associates with Cd80 promoter (physical association; Cd80 DNA). chromatin immunoprecipitation assay, dendritic cell, bone marrow, PMID 21119111
- Sfpi1 physically associates with Cd80 promoter (physical association; Cd80 DNA). chromatin immunoprecipitation assay, dendritic cell, bone marrow, PMID 21119111